Organism: Streptococcus pyogenes serotype M1

Sub-pathway: CoA from (R)-pantothenate
Step 1 of 5: Pantothenate kinase, gene coaA (SPy_1233), UniProt Q99ZH1, EC 2.7.1.33
  (R)-pantothenate + ATP = (R)-4'-phosphopantothenate + ADP + H(+) [RHEA:16373]
  Location: Cytoplasm
Step 4 of 5: Phosphopantetheine adenylyltransferase, gene coaD (SPy_1537), UniProt P63821, EC 2.7.7.3
  (R)-4'-phosphopantetheine + ATP + H(+) = 3'-dephospho-CoA + diphosphate [RHEA:19801]
  Cofactors: Mg(2+)
  Location: Cytoplasm
  Function: Reversibly transfers an adenylyl group from ATP to 4'-phosphopantetheine, yielding dephospho-CoA (dPCoA) and pyrophosphate.
  Evidence for the pathway: by sequence model
Step 5 of 5: Dephospho-CoA kinase, gene coaE (SPy_0498), UniProt P58102, EC 2.7.1.24
  3'-dephospho-CoA + ATP = ADP + CoA + H(+) [RHEA:18245]
  Location: Cytoplasm
  Evidence for the pathway: by sequence model

Pathway: coenzyme A biosynthesis (cofactor biosynthesis) in Streptococcus pyogenes serotype M1.
